butylidenephthalide
Mus musculus, Comparative Toxicogenomics Database, MeSH C026105

Effects on cell and tissue processes:
- butylidenephthalide results in decreased cell population proliferation, in Cell Line, Tumor (PMID 16987298)
